Gk2, glycerol kinase 2 (Mus musculus)
=====================================

Lipid-related gene in the LIPID MAPS Proteome Database (LMP001011). Gene ID 14626. UniProt Q9WU65.

Synonyms: GKTA; Gk-rs2
Alternate names: glycerol kinase 2; GK 2; glycerokinase 2; glycerol kinase, testis specific 2; ATP:glycerol 3-phosphotransferase 2; glucokinase activity, related sequence 2
Map Location: 5 E3 5 47.71 cM
EC Number: 2.7.1.30
Catalytic Activity: ATP + glycerol = ADP + sn-glycerol 3- phosphate.
Function: Key enzyme in the regulation of glycerol uptake and metabolism.
Pathway: Polyol metabolism; glycerol degradation via glycerol kinase pathway; sn-glycerol 3-phosphate from glycerol: step 1/1.
Similarity: Belongs to the FGGY kinase family. {ECO:0000305}.
Subcellular Location: Mitochondrion outer membrane {ECO:0000250}; Peripheral membrane protein {ECO:0000250}; Cytoplasmic side {ECO:0000250}. Cytoplasm {ECO:0000250}. Note=In sperm the majority of the enzyme is bound to mitochondria. {ECO:0000250}.
KEGG pathways: Glycerolipid metabolism; PPAR signaling pathway
GO function: ATP binding (IEA); glycerol kinase activity (IEA)
GO process: glycerol-3-phosphate metabolic process (IEA); glycerol catabolic process (IEA)
GO component: extracellular vesicular exosome (IEA); mitochondrial outer membrane (IEA); mitochondrion (IDA)
Domains: Carbohydrate kinase, FGGY, C-terminal; Carbohydrate kinase, FGGY, N-terminal; Carbohydrate kinase, FGGY, conserved site; Glycerol kinase